Relations of Homo sapiens PIGY in KEGG, through Pathway Commons
Pathway Commons derived these pairs by rule from the database's reactions. Any PMIDs belong to those reactions, and may not test the pair.

PIGY catalyses a step that follows the step catalysed by B3GLCT; B4GALT5; ENTPD3; EXTL3; GBGT1; GCNT3; GCNT4; GXYLT1; GYS2; LFNG; MBOAT7 [PMID 8900170, 9463366, 10944123, 16162815, 18094042, 18772128]; MGAT5B; OGT; PLOD3; PNPT1; POGLUT1; POMGNT1.
PIGY catalyses a step that precedes the step catalysed by AK3; B3GLCT; ENTPD3; ENTPD5; EXTL3; GBGT1; GCNT3; GCNT4; GXYLT1; LFNG; MGAT5B; OGT; PLOD3; PNPT1; POGLUT1; POMGNT1.